ASH1L (ash1 (absent, small, or homeotic)-like (Drosophila))
Signalling relations curated in SPIKE. Organism: Homo sapiens.

Upstream: MYC activates (+) ASH1L by transcription regulation. MYC putative target genes [Zeller 2006, PMID 17093053]
Downstream: ASH1L activates (+) H3 by phosphorylation, acting on H3C7 [Olsen 2010, PMID 20068231]
Downstream: ASH1L activates (+) the regulation of H3K9-met by H3K9-unmet by methylation, acting on H3K9-unmet [Wu 2010, PMID 20084102]
Downstream: ASH1L activates (+) the regulation of H3K4-met by H3K4-unmet by methylation, acting on H3K4-unmet [Wu 2010, PMID 20084102]
Interacts with: TCF4 (Y2H) [PMID 10903890]; TCF3 (Y2H) [PMID 10903890]; SMAD7 (Y2H) [PMID 15231748]